Siroheme biosynthesis in Escherichia coli O81 (strain ED1a)

Class: Porphyrin-containing compound metabolism

Sub-pathway: precorrin-2 from uroporphyrinogen III
Step 1 of 1: Siroheme synthase, gene cysG (ECED1_4032), UniProt B7N1F1, EC 2.1.1.107, 1.3.1.76, 4.99.1.4
  uroporphyrinogen III + 2 S-adenosyl-L-methionine = precorrin-2 + 2 S-adenosyl-L-homocysteine + H(+) [RHEA:32459]
  precorrin-2 + NAD(+) = sirohydrochlorin + NADH + 2 H(+) [RHEA:15613]
  siroheme + 2 H(+) = sirohydrochlorin + Fe(2+) [RHEA:24360]
  Function: Multifunctional enzyme that catalyzes the SAM-dependent methylations of uroporphyrinogen III at position C-2 and C-7 to form precorrin-2 via precorrin-1. Then it catalyzes the NAD-dependent ring dehydrogenation of precorrin-2 to yield sirohydrochlorin. Finally, it catalyzes the ferrochelation of sirohydrochlorin to yield siroheme.
  Evidence for the pathway: by sequence model

Sub-pathway: sirohydrochlorin from precorrin-2
Step 1 of 1: Siroheme synthase, gene cysG (ECED1_4032), UniProt B7N1F1, EC 2.1.1.107, 1.3.1.76, 4.99.1.4
  uroporphyrinogen III + 2 S-adenosyl-L-methionine = precorrin-2 + 2 S-adenosyl-L-homocysteine + H(+) [RHEA:32459]
  precorrin-2 + NAD(+) = sirohydrochlorin + NADH + 2 H(+) [RHEA:15613]
  siroheme + 2 H(+) = sirohydrochlorin + Fe(2+) [RHEA:24360]
  Function: Multifunctional enzyme that catalyzes the SAM-dependent methylations of uroporphyrinogen III at position C-2 and C-7 to form precorrin-2 via precorrin-1. Then it catalyzes the NAD-dependent ring dehydrogenation of precorrin-2 to yield sirohydrochlorin. Finally, it catalyzes the ferrochelation of sirohydrochlorin to yield siroheme.
  Evidence for the pathway: by sequence model

Sub-pathway: siroheme from sirohydrochlorin
Step 1 of 1: Siroheme synthase, gene cysG (ECED1_4032), UniProt B7N1F1, EC 2.1.1.107, 1.3.1.76, 4.99.1.4
  uroporphyrinogen III + 2 S-adenosyl-L-methionine = precorrin-2 + 2 S-adenosyl-L-homocysteine + H(+) [RHEA:32459]
  precorrin-2 + NAD(+) = sirohydrochlorin + NADH + 2 H(+) [RHEA:15613]
  siroheme + 2 H(+) = sirohydrochlorin + Fe(2+) [RHEA:24360]
  Function: Multifunctional enzyme that catalyzes the SAM-dependent methylations of uroporphyrinogen III at position C-2 and C-7 to form precorrin-2 via precorrin-1. Then it catalyzes the NAD-dependent ring dehydrogenation of precorrin-2 to yield sirohydrochlorin. Finally, it catalyzes the ferrochelation of sirohydrochlorin to yield siroheme.
  Evidence for the pathway: by sequence model
